ModelSEED biochemistry: EC 1.21.98

4 reactions.

dehypoxanthine futalosine:S-adenosyl-L-methionine oxidoreductase (cyclizing) (rxn39912): S-Adenosyl-L-methionine + Dehypoxanthine futalosine => L-Methionine + H+ + 5'-Deoxyadenosine + Cyclic de-hypoxanthine futalosine. EC 1.21.98.1, 1.21.99.2; KEGG R08588; MetaCyc RXN-10620; Rhea 33083, 33084, 33085, 33086
unnamed reaction (rxn46667): H2O2 + 2 2-Imino-3-(7-chloroindol-3-yl)propanoate => 2 H2O + 3,4-bis(7-chloro-1H-indol-3-yl)-2,5-diiminohexanedioate. EC 1.21.98.2; MetaCyc RXN-16966; Rhea 51028, 51029, 51030, 51031
anaerobic magnesium-protoporphyrin IX monomethyl ester cyclase (rxn46812): H2O + 3 S-Adenosyl-L-methionine + Mg-Protoporphyrin IX 13-monomethyl ester <=> 3 L-Methionine + 3 H+ + 3 5'-Deoxyadenosine + Divinylprotochlorophyllide. EC 1.21.98.3; MetaCyc RXN-13852
unnamed reaction (rxn46443): S-Adenosyl-L-methionine + PqqA-Proteins <=> L-Methionine + H+ + 5'-Deoxyadenosine + PqqA-Proteins-with-linked-Glu-Tyr. EC 1.21.98.4; MetaCyc RXN-11176